A8/b1 integrin
Type: complex
Organism: Homo sapiens
Identifier: SIGNOR-C165
Members: ITGB1, ITGA8

Curated causal relations that act on it:
ECM (stimulus) up-regulates A8/b1 integrin (complex).
  Evidence (PMID 30889378; Homo sapiens): Upon binding to the extracellular matrix (ECM), the integrins organize the cytoskeleton and activate intracellular signaling, regulating complex cellular behaviors, including survival, proliferation, migration, and various cell fate transitions

FN1 (Fibronectin) up-regulates the activity of A8/b1 integrin (complex) by binding.
  Evidence (PMID 15721307): Integrin alpha8beta1-fibronectin interactions promote cell survival via PI3 kinase pathway.
  Evidence (PMID 7559467; Homo sapiens, HEK-293 cell): The human integrin alpha 8 beta 1 functions as a receptor for tenascin, fibronectin, and vitronectin.

Kindlin (protein family: FERMT3, FERMT2, FERMT1) up-regulates the activity of A8/b1 integrin (complex) by binding.
  Evidence (PMID 29544897; Homo sapiens): Kindlins bind with β-integrin cytoplasmic tails and execute broad biological functions including directed cell migration, proliferation, differentiation and survival.

NPNT (Nephronectin) up-regulates the activity of A8/b1 integrin (complex) by binding.
  Evidence (PMID 22613833; Mus musculus): The loss of QBRICK significantly diminished the expression of nephronectin, an integrin α8β1 ligand necessary for renal development. In vivo, nephronectin associated with QBRICK and localized at the sublamina densa region, where QBRICK was also located. Collectively, these findings indicate that QBRICK facilitates the integrin α8β1-dependent interactions of cells with basement membranes by regulating the basement membrane assembly of nephronectin and explain why renal defects occur in Fraser syndrome.

TLN1 (Talin-1) up-regulates the activity of A8/b1 integrin (complex) by binding.
  Evidence (PMID 19118207; Mus musculus, blood platelet): Over the past 10 years, the binding of talin to the cytoplasmic tail of integrin-β subunits has been established to have a key role in integrin activation. Binding of the phosphotyrosinebinding (PTB)-domain-like subdomain of the protein 4.1, ezrin, radixin, moesin (FERM) domain of talin to the conserved WxxxNP(I/L)Y motif of the β-integrin tail permits additional weaker interactions between talin and the membrane-proximal region of the tail that trigger integrin activation, probably through the disruption of inhibitory interactions between α- and β-subunit cytoplasmic tails.

TNC (Tenascin) up-regulates the activity of A8/b1 integrin (complex) by binding.
  Evidence (PMID 7559467; Homo sapiens, HEK-293 cell): The human integrin alpha 8 beta 1 functions as a receptor for tenascin, fibronectin, and vitronectin.

VTN (Vitronectin) up-regulates the activity of A8/b1 integrin (complex) by binding.
  Evidence (PMID 7559467; Homo sapiens, HEK-293 cell): The human integrin alpha 8 beta 1 functions as a receptor for tenascin, fibronectin, and vitronectin.

DOK1 (Docking protein 1) down-regulates the activity of A8/b1 integrin (complex) by binding.
  Evidence (PMID 19118207; Homo sapiens): Integrins also bind to many PTBdomain-containing proteins (Calderwood et al., 2003) – including Dok1 and integrincytoplasmic-domain-associated protein 1 (ICAP1) – and these can compete with talin for binding to integrin and so can impair activation

ITGB1BP1 (Integrin beta-1-binding protein 1) down-regulates the activity of A8/b1 integrin (complex) by binding.
  Evidence (PMID 19118207; Homo sapiens): Integrins also bind to many PTBdomain-containing proteins (Calderwood et al., 2003) – including Dok1 and integrincytoplasmic-domain-associated protein 1 (ICAP1) – and these can compete with talin for binding to integrin and so can impair activation

ITGA8 (Integrin alpha-8) is a component of A8/b1 integrin (complex).
  Evidence (PMID 16988024): Integrins are one of the major families of cell adhesion receptors (Humphries, 2000; Hynes, 2002). All integrins are non-covalently-linked, heterodimeric molecules containing an α and a β subunit. Both subunits are type I transmembrane proteins, containing large extracellular domains and mostly short cytoplasmic domains (Springer and Wang, 2004; Arnaout et al., 2005). Mammalian genomes contain 18 α subunit and 8 β subunit genes, and to date 24 different α,β combinations have been identified at the protein level. Although some subunits only appear in a single heterodimer, twelve integrins contain the β1 subunit, and five contain αV.

ITGB1 (Integrin beta-1) is a component of A8/b1 integrin (complex).
  Evidence (PMID 16988024): Integrins are one of the major families of cell adhesion receptors (Humphries, 2000; Hynes, 2002). All integrins are non-covalently-linked, heterodimeric molecules containing an α and a β subunit. Both subunits are type I transmembrane proteins, containing large extracellular domains and mostly short cytoplasmic domains (Springer and Wang, 2004; Arnaout et al., 2005). Mammalian genomes contain 18 α subunit and 8 β subunit genes, and to date 24 different α,β combinations have been identified at the protein level. Although some subunits only appear in a single heterodimer, twelve integrins contain the β1 subunit, and five contain αV.